Pathway figure: Top canonical pathway is entitled, role of BRCA1 in DNA damage response
Paper: Comprehensive molecular biomarker identification in breast cancer brain metastases. Hans-Juergen Schulten, et al. J Transl Med. 2017;15:269. PMC5747948, Fig. 5
Possible Homo sapiens genes, matched automatically to the figure's text: ATRIP, ATR, ATM, MDC1, BARD1, NBAS, TOPBP1, MSH2, MLH1

Caption: The top canonical pathway is entitled, role of BRCA1 in DNA damage response. The pathway is based on the list of 370 differentially expressed probe sets and is displaying the expression values derived from the BCBM vs. BC comparison group (Additional file ). Molecules that are comparably upregulated in BCBM include RAD51, DPF1, RFC4, E2F1, BRIP1, and BLM. The pathway was overlaid with the Molecule Activity Predictor to precalculate further molecular effects, as outlined in the prediction legend
